Compound: L-Fuconate
KEGG compound C01720

Properties:
Formula: C6H12O6
Exact mass: 180.0634
Mol weight: 180.16

Reactions:
L-Fuconate <=> 2-Dehydro-3-deoxy-L-fuconate + H2O (R03688, EC 4.2.1.68)
L-Fucono-1,5-lactone + H2O <=> L-Fuconate (R10689, EC 3.1.1.120, 3.1.1.-)

Pathways:
Fructose and mannose metabolism (map00051)
Metabolic pathways (map01100)
Microbial metabolism in diverse environments (map01120)

Cross-references:
CAS: 26372-13-4
PubChem: 4857
PDB-CCD: LFC[PDBj]
NIKKAJI: J1.694.210C
